A drug

Properties
  Formula: C8H12N2O3
  Exact mass: 184.0848
  Mol weight: 184.19

Efficacy
  Sedative-hypnotic

Pathways of the targets
  Neuroactive ligand-receptor interaction (hsa04080)
  GABAergic synapse (hsa04727)

Class
  Neuropsychiatric agent
  DG01837  Barbiturate sedative-hypnotics
  DG01567  GABA-A receptor agonist

This drug is Barbital (JP18/INN).
KEGG drug D01740

Classification
  Anatomical Therapeutic Chemical (ATC) classification > N NERVOUS SYSTEM > N05 PSYCHOLEPTICS > N05C HYPNOTICS AND SEDATIVES > N05CA Barbiturates, plain > N05CA04 Barbital
  Drug groups > Neuropsychiatric agent > DG01837  Barbiturate sedative-hypnotics
  Drug groups > Neuropsychiatric agent > DG01567  GABA-A receptor agonist
  Target-based classification of drugs > Ion channels > Ligand-gated ion channels > GABA (ionotropic) > GABR
  Drugs listed in the Japanese Pharmacopoeia > Chemicals
  Narcotics and psychotropics in Japan [br08308.html] > Psychotropics by Control Act Article 2 Table 31 (10 substances)

Comment
  Barbiturates
  ATC code: N05CA04

Cross-references
  CAS: 57-44-3
  PubChem: 7848803
  ChEBI: 31252
  LigandBox: D01740
  NIKKAJI: J2.326D
